# S-adenosyl-L-homocysteine hydrolase (SAH1, UniProt P39954)

Organism: Saccharomyces cerevisiae S288C
EC: 3.3.1.1

## Reactions catalysed
S-Adenosylhomocysteine + Water => Adenosine + Homocysteine

## Function
Adenosylhomocysteine is a competitive inhibitor of S-adenosyl-L-methionine-dependent methyl transferase reactions; therefore adenosylhomocysteinase may play a key role in the control of methylations via regulation of the intracellular concentration of adenosylhomocysteine.